3PHP from serine biosynthesis can be used to supply 4PHT when the PLP synthesis pathway is blocked
Metabolism gets lucky. Tim F Cooper. Mol Syst Biol. 2010;6:439-439. PMC3010122, F1

3PHP from serine biosynthesis can be used to supply 4PHT when the PLP synthesis pathway is blocked. Abbreviations: 3PG, 3-phosphoglycerate; 3PHP, 3-phosphohydroxypyruvate; SerP, 3-phospho-L-serine; Ser, L-serine; 3HP, 3-hydroxypyruvate; GA, glycolaldehyde; 4HT, 4-hydroxy-L-threonine; 4PHT, 4-phosphohydroxy-L-threonine; hSer, L-homoserine; hSerP, O-phospho-L-homoserine; PLP, pyridoxal-5′-phosphate; YeaB (NudL), predicted NUDIX hydrolase; ThrB, homoserine kinase; LtaE, low-specificity threonine aldolase; PdxB, erythronate-4-phosphate dehydrogenase; PdxA.
